# CBLC (Cbl proto-oncogene C)

Organism: Homo sapiens
Source: PhosphoSitePlus regulatory sites

Modified sites with a known effect (1):
- Y341 phosphorylation: SEEQLQLyWAMDSTF | function: protein degradation; molecular association, regulation; phosphorylation; enzymatic activity, induced | protein binding: UBE2D2 (disrupted) | note: Y341 phosphorylation increases Ret ubquitylation; in vitro | PMID 20525694; 24425877

Protein type: EC 6.3.2.-; Ligase; NEDDYLATION LIGASE; Neddylation Ligase; UBIQUITIN LIGASE; Ubiquitin conjugating system; Ubiquitin ligase
UniProt: Q9ULV8
